a 5'-end (5'-methylphospho)-ribonucleoside-RNA (cpd42843) in ModelSEED biochemistry

Formed in:
- S-Adenosyl-L-methionine + a 5'-end (5'-phospho)-ribonucleoside-RNA <=> S-Adenosyl-homocysteine + a 5'-end (5'-methylphospho)-ribonucleoside-RNA (rxn54519)
Consumed in:
- S-Adenosyl-L-methionine + a 5'-end (5'-methylphospho)-ribonucleoside-RNA <=> S-Adenosyl-homocysteine + a 5'-end (5'-bismethylphospho)-ribonucleoside-RNA (rxn54520)